Curated chemical-gene interactions, Comparative Toxicogenomics Database
Organism: Homo sapiens

The compound results in decreased expression of protein:
- HUWE1, INPPL1, PMAIP1 (PMID 36346691)

The compound results in increased phosphorylation of protein:
- MAPK1, MAPK3, MCL1 (PMID 36346691)

The compound results in decreased ubiquitination of protein:
- BAK1, MCL1 (PMID 36346691)

The compound results in increased cleavage of protein:
- PARP1 (PMID 36346691)

Interactions in context:
- the compound inhibits the reaction [MCL1 protein binds to BAK1 protein] (PMID 36346691)
- [HUWE1 protein co-treated with the compound] results in increased ubiquitination of MCL1 protein (PMID 36346691)
- the compound inhibits the reaction [HUWE1 protein binds to USP9X protein] (PMID 36346691)
- trametinib inhibits the reaction [the compound results in increased phosphorylation of MAPK1 protein] (PMID 36346691)
- trametinib inhibits the reaction [the compound results in increased phosphorylation of MAPK3 protein] (PMID 36346691)
- degrasyn inhibits the reaction [the compound results in increased expression of MCL1 protein] (PMID 36346691)
- the compound results in increased expression of and results in increased stability of MCL1 protein (PMID 36346691)
- trametinib inhibits the reaction [the compound results in increased phosphorylation of MCL1 protein] (PMID 36346691)
- [USP9X protein co-treated with the compound] results in decreased ubiquitination of MCL1 protein (PMID 36346691)
- degrasyn inhibits the reaction [the compound results in decreased expression of PMAIP1 protein] (PMID 36346691)

Compound: tapotoclax (MeSH C000720001)
